Organism: Homo sapiens

Regulation collected from pathway and interaction resources:
- AR (Androgen receptor) regulates transcription of [this gene product] [HTRIdb; PMID 20610535]
- hsa-miR-543 targets the mRNA of [this gene product] [miRTarBase; PMID 33128354]

Intercellular roles and location: intracellular, receptor

Target: STK31
Identifier: Q9BXU1
Protein name: Serine/threonine-protein kinase 31